Possible Homo sapiens genes, matched automatically to the figure's text: SDC2, PRKAB1, REPS1, SCML2, YBX3, GRB10, HCAR3, NRIP3, PLCL2, ARHGAP25, MME, GYPA, ACTN1, ADCY9, HCK, BNIP3, DEPTOR, EZR, HSDL2, CXADR, GNAS, DNTT, IRS2, LYN, PLCB4, CXCL2, CCL4, AURKA, KAT2B, NAIP, MYBL1, CTSB, PPP3CA, BET1, APC, MECOM, NOTCH2, PURA, OAS2, DUSP10, CACYBP, SMC3, ZEB2, AGA, MPO, GALC, CTSE, SCARB2, PTPN13, HMGA2, CPOX, LMNA, TBL1X, SOX4, CEBPE, PEX3, MYC, MEIS1, MED13, DEPDC1, SMURF2, WT1, TGIF1, OPA1, AHR, JUN, ITGAM, MSANTD2, MARK3, NOD2, MYCN, ORC2, ATF3, PIGA, JUP, PBX3, GZMB, MED13L, INHBC, ACAA2, SMURF1
Possible Mus musculus genes, matched automatically to the figure's text: Sdc2, Prkab1, Reps1, Scml2, Ybx3, Grb10, Nrip3, Plcl2, Arhgap25, Mme, Gypa, Actn1, Adcy9, Hck, Bnip3, Deptor, Ezr, Hsdl2, Cxadr, Gnas, Dntt, Irs2, Lyn, Plcb4, Cxcl2, Ccl4, Aurka, Kat2b, Mybl1, Ctsb, Ppp3ca, Bet1, Apc, Mecom, Notch2, Pura, Oas2, Dusp10, Cacybp, Smc3, Zeb2, Aga, Mpo, Galc, Ctse, Scarb2, Ptpn13, Hmga2, Cpox, Lmna, Tbl1x, Sox4, Cebpe, Pex3, Myc, Meis1, Med13, Smurf2, Wt1, Tgif1, Opa1, Ahr, Jun, Itgam, Pat, oe, Msantd2, Mark3, Nod2, Mycn, Aft, Orc2, Atf3, Apo, Piga, Jup, Pbx3, Gzmb, Med13l, Inhbc, Acaa2, Smurf1, Smad7

Caption: The Regulatory Network and Crosstalk Analysis for Gene Set(A) KEGG pathway network formed by relapse gene sets. Blue nodes, DEGs; pink labels, KEGG pathways. (B) miRNA-TF-gene regulatory network for DEGs in remission gene sets. Hexagon, miRNA; diamond, transcriptional factor; ellipse, gene.
Paper: Differential Co-expression and Regulatory Network Analysis Uncover the Relapse Factor and Mechanism of T Cell Acute Leukemia. Mei Luo, et al. Mol Ther Nucleic Acids. 2018 Sep 7;12:184-194. PMC6023839, F5
Pathway figure: Regulatory Network and Crosstalk Analysis for Gene Set(A) KEGG pathway network formed by relapse gene sets
